Regulon: ArgR regulon
Organism: Janibacter sp. HTCC2649
Source: RegPrecise 3
Regulator type: Transcription factor
Regulation mode: repressor (activator)
Size: 9 genes in 2 operons
Method: comparative genomics reconstruction; positions are relative to the first gene's start codon
Biological process: Arginine biosynthesis
Effector: Arginine
Regulator family: ArgR
Regulator locus tag: JNB_04345
Regulog: ArgR - Micrococcineae

Regulated operons:
Operon argC-JNB_04370-argJ-argB-argD-argF-argR-argH
  Sites: TTGCATAGAGATGCCC at -30 (score 4.1); ATGCAAGACTATGCAC at -10 (score 4.7)
  argC (JNB_04375): N-acetyl-gamma-glutamyl-phosphate reductase (EC 1.2.1.38)
  JNB_04370: Hypothetical protein
  argJ (JNB_04365): Glutamate N-acetyltransferase (EC 2.3.1.35) / N-acetylglutamate synthase (EC 2.3.1.1)
  argB (JNB_04360): Acetylglutamate kinase (EC 2.7.2.8)
  argD (JNB_04355): Acetylornithine aminotransferase (EC 2.6.1.11) / N-succinyl-L,L-diaminopimelate aminotransferase (EC 2.6.1.17)
  argF (JNB_04350): Ornithine carbamoyltransferase (EC 2.1.3.3)
  argR (JNB_04345): Arginine metabolism transcriptional regulator ArgR, ArgR family
  argH (JNB_04340): Argininosuccinate lyase (EC 4.3.2.1)
Operon argG
  Site: CTGTATAGTCTTGCAT at -17 (score 4.4)
  argG (JNB_04595): Argininosuccinate synthase (EC 6.3.4.5)
